Olfr1216 (MGI:MGI:3031050)
GO-CAM causal activity model. Organism: Mus musculus.

Annotated activities:
- Or4c111 acts causally upstream of or within sensory perception of smell [PMID 14611657]
- Or4c111 acts causally upstream of or within G protein-coupled receptor signaling pathway [PMID 14611657]
- Or4c111 has olfactory receptor activity [PMID 14611657]
Other statements:
- Or4c111 (located in membrane) [PMID 14611657]